EC 2.3.1.281: 5-hydroxydodecatetraenal polyketide synthase (BRENDA)
MetaCyc pathways: coelimycin P1 biosynthesis

Protein in Streptomyces coelicolor: Q9L8J0 (cluster gene, contains subunit genes cpkA, cpkB and cpkC) [Pawlik 2007]; studied in [Awodi 2016]
Substrates and products in Streptomyces coelicolor: 6 malonyl-CoA + 5 NADPH + NADH + 6 H+ -> (2E,5S,6E,8E,10E)-5-hydroxydodeca-2,6,8,10-tetraenal + 6 CoA + 5 NADP+ + NAD+ + 6 CO2 + 4 H2O [Pawlik 2007, Awodi 2016]; the isolated subunit CpkC reduces octanoyl-CoA to octanal and further to 1-octanol in presence of NADH [Awodi 2016]
Function in Streptomyces coelicolor: physiological function (the synthase consists of a loading module, five extension modules and a reductase as a terminal domain instead of a typical thioesterase. All acyltransferase domains are specific for a malonyl extender, and have a B-type ketoreductase. A gene disruption mutant does not exhibit any morphological, growth or antibiotic production (actinorhodin and undecyloprodigiosin) differences compared to the wild type, and no difference in antibacterial activity is observed as well as in the UV-Vis absorbance) [Pawlik 2007]; physiological function (the C-terminal thioester reductase domain of the PKS and an omega-transaminase are responsible for release of the polyketide chain as an aldehyde and its subsequent reductive amination) [Awodi 2016]
Expression in Streptomyces coelicolor: polyketide synthase is expressed in transition phase [Pawlik 2007]
Cloning in Streptomyces coelicolor: expression in Escherichia coli [Awodi 2016]

Protein in Streptomyces coelicolor M145: studied in [Awodi 2016]
Substrates and products in Streptomyces coelicolor M145: 6 malonyl-CoA + 5 NADPH + NADH + 6 H+ -> (2E,5S,6E,8E,10E)-5-hydroxydodeca-2,6,8,10-tetraenal + 6 CoA + 5 NADP+ + NAD+ + 6 CO2 + 4 H2O [Awodi 2016]; the isolated subunit CpkC reduces octanoyl-CoA to octanal and further to 1-octanol in presence of NADH [Awodi 2016]

Protein in Streptomyces coelicolor A3(2): Q9L8J0 (cluster gene, contains subunit genes cpkA, cpkB and cpkC) [Pawlik 2007]
Substrates and products in Streptomyces coelicolor A3(2): 6 malonyl-CoA + 5 NADPH + NADH + 6 H+ -> (2E,5S,6E,8E,10E)-5-hydroxydodeca-2,6,8,10-tetraenal + 6 CoA + 5 NADP+ + NAD+ + 6 CO2 + 4 H2O [Pawlik 2007]

References:
[Pawlik 2007] Pawlik, K.; Kotowska, M.; Chater, K.; Kuczek, K.; Takano, E. A cryptic type I polyketide synthase (cpk) gene cluster in Streptomyces coelicolor A3(2) (2007), Arch. Microbiol., 187, 87-99 .
[Awodi 2016] Awodi, U.; Ronan, J.; Masschelein, J.; De Los Santos, E.; Challis, G. Thioester reduction and aldehyde transamination are universal steps in actinobacterial polyketide alkaloid biosynthesis (2016), Chem. Sci., 8, 411-415 .